# mmu-miR-7212-5p

Organism: Mus musculus
Source: miRTarBase
Content: experimentally tested microRNA to target interactions; genes are those of the organism named

Repressed targets with strong evidence (2):
- Fgfr3 (fibroblast growth factor receptor 3): Luciferase reporter assay, Western blotting, Immunoprecipitaion (IP), qRT-PCR; PMID 32307908
- Mettl3 (methyltransferase 3, N6-adenosine-methyltransferase complex catalytic subunit): Luciferase reporter assay, Western blotting, Immunoprecipitaion (IP), qRT-PCR; PMID 32307908
